neoandrographolide
Mus musculus, Comparative Toxicogenomics Database, MeSH C082497

Interactions in context:
- neoandrographolide inhibits the reaction [beta-Naphthoflavone results in increased expression of CYP1A1 mRNA] (PMID 21963808)
